Pathway figure: Protective Effect of Natural Medicinal Plants on Cardiomyocyte Injury in Heart Failure: Targeting the Dysregulation of Mitochondrial Homeostasis and Mitophagy
Paper: Protective Effect of Natural Medicinal Plants on Cardiomyocyte Injury in Heart Failure: Targeting the Dysregulation of Mitochondrial Homeostasis and Mitophagy. Qi Wang, et al. Oxid Med Cell Longev. 2022;2022:3617086. PMC9484955, F6
Automatic matches of the figure's words to Homo sapiens gene names (unchecked): OPA1, MEN1, FIS1, FUNDC1, BNIP3

Caption: Mitochondrial autophagy dominated mitochondrial quality control and intracellular environmental homeostasis. Interaction of receptor-mediated and non-receptor-mediated mitophagy with cellular homeostasis. In conditions causing mitochondrial stress, the mitochondrial fission kinesins Drp1 and Fis1 mediated mitochondrial fission. Additionally, the expression of Opa1 and Mfn1/2 decreased, the Opa1- and Mfn1/2-mediated mitochondrial fusion decreased, and the mitochondrial fragmentation increased the level of chemistry. Elevated levels of mitochondrial fragmentation led to insufficient mitochondrial ATP production, increased dysfunctional and incomplete mitochondria, activation of receptor-dependent mitophagy mediated by FUNDC1 and BNIP3, and activation of PINK/Parkin-mediated nonreceptor mitochondrial autophagy. Body-dependent mitophagy levels were also activated; however, neither autophagy pathway could completely eliminate or digest the incomplete mitochondrial debris. The intervention of mitophagy-targeted drugs or activators/inhibitors led to inhibition of Drp1 and Fis1 and increases of Opa1 and Mfn1/2 expression. Mitochondrial fission was also excessively inhibited, and mitochondrial fusion was activated. In a balanced state of mitochondrial fusion and fission, the level of mitochondrial fragmentation decreases. The receptor-dependent mitophagy mediated by FUNDC1 and BNIP3 and receptor-independent mitophagy mediated by PINK/Parkin can clear or degrade mitochondria, maintain mitochondrial and cellular homeostasis, and protect cardiomyocytes. Mitophagy is transiently activated in mouse myocardial injury and downregulated in response to stress overload. Mitophagy plays key roles in mediating mitochondrial dysfunction and heart failure development. Restoration of mitophagy alleviates cardiac dysfunction during stress overload. During cardiac decompensation, pathological remodeling of the myocardium is associated with Drp1-mediated mitophagy. An insufficient level of mitophagy also accelerates the process of decompensation and promotes heart failure progression. This may be closely related to mitochondrial fusion/fission.
